DDX19B (Homo sapiens): relations recorded in PhosphoSitePlus

DDX19B has its phosphorylation controlled by CHEK1 [PMID 21851590, 23312004, 23749302, 24275569, 28314779].